Regulon: Cpin_2755 regulon
Species: Chitinophaga pinensis DSM 2588
Database: RegPrecise 3
Regulator family: GntR/MocR
Regulator locus tag: Cpin_3547
Regulog: Cpin_2755 - Sphingobacteria
Regulator type: Transcription factor
Size: 3 genes in 1 operons
Method: comparative genomics reconstruction; positions are relative to the first gene's start codon

Regulated operons:
Operon COG2128-COG1182 (AcpD)-Cpin_3544
  Site: ATCTGTACTA-(13)-ATCTGTATGA-(6)-TAGTACAATC at -82 (score 12.3)
  COG2128 (Cpin_3546): alkylhydroperoxidase like protein, AhpD family
  COG1182 (AcpD) (Cpin_3545): NAD(P)H dehydrogenase (quinone)/Acyl carrier protein phosphodiesterase
  Cpin_3544: GCN5-related N-acetyltransferase
